Ischemia-reperfusion injury in the diabetic myocardium is multi-factorial and complex
Oxidative stress and myocardial injury in the diabetic heart. David M. Ansley, et al. J Pathol. ;229(2):232-241. PMC3620567, F1

Ischemia-reperfusion injury in the diabetic myocardium is multi-factorial and complex. a) Overexpression of phosphatase and tensin homologue on chromosome 10 (PTEN) in diabetes results in an inability to activate cellular protective pathways such as, PI3K/AKT and JAK2/STAT3 to prevent ischemia and reperfusion injury. b) Hexose biosynthase pathway (HBP) activation due to hyperglycemia results in glycosylation of proteins. Glycosylation of BAD, for example, leads to higher binding to and inactivation of anti-apoptotic BCL-2. This renders the cardiomyocyte more susceptible to mPTP. c) The multitude of effects of hyperglycemia and diabetes lead to uncoupling of the mitochondrial electron transport chains (ETC) and have a net effect of ROS overproduction and lower ATP production that renders the myocardium unable to ward off injury. d) Uncoupling of NOS enzymes and the resultant overproduction of peroxynitrite is a cyclical mode of cellular injury. This cycle is fed by overproduction of superoxide, which itself is formed from multiple sources during diabetes and ischemia and reperfusion. e) Release of divalent cations from metalloproteinases during ischemia and reperfusion promote production of OH• radical from H2O2 through the fenton reaction. f) Activation of aldose reductase during ischemia and reperfusion depletes NADPH, the cofactor required for glutathione reductase (GR) activity. Decreased GR activity leads to lower levels of anti-oxidant glutathione (GSH), which also contributes to lower glutathione peroxidase (GPx) activity. Lower GPx activity decreases the amount of H2O2 neutralized and therefore contributes to higher oxidative stress and susceptibility to mPTP and resultant cardiac injury and remodeling.

Automatic matches of the figure's words to Homo sapiens gene names (unchecked): PTEN, BAD, JAK2
